Organism: Rhodobacter sphaeroides 2.4.1
Source: RegPrecise 3
Regulator type: RNA regulatory element
Size: 1 genes in 1 operons
Method: comparative genomics reconstruction; positions are relative to the first gene's start codon

Regulated operons:
Operon metK
  Element: GCAACCGTCACAACG... at -57 (score 57.5)
  metK (RSP_3595): S-adenosylmethionine synthetase (EC 2.5.1.6)

Regulon: SAM-SAH regulon
Biological process: Methionine metabolism
Effector: S-adenosylmethionine; S-adenosylhomocysteine
Regulator family: RF01727
Regulog: SAM-SAH - Rhodobacterales
